The canonical vertebrate Wnt signaling pathway
Maintaining embryonic stem cell pluripotency with Wnt signaling. Sergei Y. Sokol. Development. 2011 Oct 15;138(20):4341-4350. PMC3177306, Fig. 2

Schematic of the canonical vertebrate Wnt signaling pathway. Wnt proteins stimulate signaling via the Frizzled receptors, the LRP5/6 co-receptor and the Dishevelled protein to inactivate the β-catenin degradation complex, which consists of Axin, APC and GSK3. DKK1 is a secreted Wnt antagonist. (A) The inhibition of GSK3 activity results in β-catenin stabilization (green arrow) and in the transcriptional activation of target genes mediated by β-catenin in complex with TCF proteins. (B) Wnt signaling also stimulates the HIPK2-dependent elimination of TCF3-mediated target repression, during which β-catenin appears to act as a scaffold for TCF3 phosphorylation. Negative interactions are shown in red; dashed lines represent a hypothetical effect. APC, adenomatous polyposis coli; DKK1, dickkopf 1; Dvl, Dishevelled; GSK3, glycogen synthase kinase 3; HIPK2, homeodomain-interacting protein kinase 2; LRP5/6, low density lipoprotein receptor-related protein 5/6; TCF, T-cell factor.

Text mining of the figure suggests these Homo sapiens genes: DKK1, LRP6, LRP5, APC, CTNNB1, HIPK2
